# ligand
Organism: Homo sapiens
Source: CellTalkDB, functional category of intercellular communication

Members (606):
1. 2, ACE2, ACTR2, ADAMTS3, ADCYAP1, ADIPOQ, ADM, ADM2, AFDN, AGRP, AGT, AGTRAP, ALKAL1, ALKAL2, AMELX, AMH, ANG, ANGPT1, ANGPT2, ANGPT4, ANGPTL1, ANGPTL2, ANGPTL3, ANGPTL4, ANOS1, ANXA1, APELA, APLN, APOA1, APOA2, APOA4, APOB, APOC2, APOC3, APOC4, APOD, APOE, AREG, ARF4, ARF6, ARPC5, ARTN, AVP, AZGP1, BCAN, BDNF, BMP1, BMP10, BMP15, BMP2
2. BMP3, BMP4, BMP5, BMP6, BMP7, BMP8A, BMP8B, BST2, BTC, C1QTNF1, C1QTNF5, C4B, CALCA, CALCB, CALML3, CALR, CCK, CCL1, CCL11, CCL13, CCL14, CCL15, CCL16, CCL17, CCL18, CCL19, CCL2, CCL20, CCL21, CCL22, CCL23, CCL24, CCL25, CCL26, CCL27, CCL28, CCL3, CCL3L1, CCL4, CCL5, CCL7, CCL8, CCN1, CCN2, CCN3, CCN6, CD160, CD200, CD274, CD34
3. CD40LG, CD58, CD59, CD5L, CD6, CD70, CD99, CEACAM16, CEACAM5, CEACAM6, CER1, CGA, CGB8, CGN, CHAD, CKLF, CLCF1, CLEC2A, CLEC2B, CLEC2D, CNTN2, CNTN3, CNTN4, COL16A1, COL6A3, COL8A2, COMP, CORT, CP, CRH, CRISP2, CRISP3, CSF1, CSF2, CSF3, CSH1, CSH2, CSHL1, CTF1, CX3CL1, CXCL1, CXCL10, CXCL11, CXCL12, CXCL13, CXCL14, CXCL17, CXCL2, CXCL3, CXCL5
4. CXCL6, CXCL8, CXCL9, DCN, DEFB1, DEFB103B, DEFB106B, DEFB4A, DHH, DKK1, DKK2, DKK3, DKK4, DLK1, DLK2, DLL1, DLL3, DLL4, DMP1, DRAXIN, DSC1, DSC2, DSC3, DSPP, EBI3, EDA, EDIL3, EDN1, EDN2, EDN3, EFEMP1, EFEMP2, EFNA1, EFNA2, EFNA3, EFNA4, EFNA5, EFNB1, EFNB2, EFNB3, EGF, EPGN, EPO, EREG, FAM3C, FASLG, FBLN1, FBLN2, FCN2, FGF1
5. FGF10, FGF11, FGF12, FGF13, FGF14, FGF16, FGF17, FGF18, FGF19, FGF2, FGF20, FGF21, FGF22, FGF23, FGF3, FGF4, FGF5, FGF6, FGF7, FGF8, FGF9, FGL1, FLT3LG, FSHB, FST, FYN, GAL, GALP, GAS6, GAST, GC, GCG, GDF1, GDF10, GDF11, GDF15, GDF2, GDF5, GDF6, GDF7, GDF9, GDNF, GH1, GH2, GHRH, GHRL, GIP, GNRH1, GNRH2, GPHA2
6. GPI, GREM1, GRN, GRP, GSTM2, GSTO1, GUCA2A, GUCA2B, HBEGF, HCRT, HGF, HLA-A, HLA-B, HLA-C, HLA-E, HLA-G, HP, HPX, HSPA4, HSPA8, IAPP, ICAM1, ICAM2, ICAM3, ICAM4, ICAM5, ICOSLG, IFNA10, IFNA13, IFNA14, IFNA16, IFNA17, IFNA2, IFNA21, IFNA4, IFNA5, IFNA6, IFNA7, IFNA8, IFNB1, IFNE, IFNG, IFNL1, IFNL2, IFNL3, IFNW1, IGF1, IGF2, IGFL1, IGFL2
7. IGFL3, IHH, IL10, IL11, IL12A, IL12B, IL13, IL15, IL16, IL17A, IL17B, IL17C, IL17F, IL18, IL19, IL1A, IL1B, IL1F10, IL1RN, IL2, IL20, IL21, IL22, IL23A, IL24, IL25, IL26, IL27, IL3, IL31, IL33, IL34, IL36A, IL36B, IL36G, IL37, IL4, IL5, IL6, IL7, IL9, INHA, INHBA, INHBB, INHBC, INHBE, INS, INSL3, INSL5, IZUMO1
8. JAG1, JAG2, JAM3, KISS1, KITLG, KNG1, L1CAM, LACRT, LAMA1, LAMA2, LAMA3, LAMA4, LAMA5, LAMB1, LAMB2, LAMB3, LAMC1, LAMC2, LAMC3, LEFTY1, LEFTY2, LEP, LGALS1, LGALS3BP, LGALS8, LGALS9, LHB, LIF, LMAN1, LPA, LRIG1, LRIG2, LTA, LTB, LTBP3, LUM, MDK, MEGF10, MEPE, MFAP2, MFGE8, MIA, MICA, MICB, MIF, MLN, MST1, MSTN, MTMR4, NCR3LG1
9. NDP, NGF, NID1, NID2, NLGN1, NLGN2, NLGN3, NMB, NMS, NMU, NODAL, NPB, NPFF, NPNT, NPPA, NPPB, NPPC, NPS, NPTX1, NPTX2, NPVF, NPW, NPY, NRG1, NRG2, NRG3, NRG4, NRTN, NTF3, NTF4, NTN1, NTN3, NTN4, NTNG2, NTS, NXPH1, NXPH2, NXPH3, OBP2A, OLFM2, ORM1, OSM, OSTN, OXT, PCSK1N, PCSK9, PDCD1LG2, PDGFA, PDGFB, PDGFC
10. PDGFD, PDYN, PENK, PF4, PGF, PI3, PIGA, PIP, PLG, PMCH, PNOC, PODXL2, POMC, PPBP, PPY, PRG4, PRL, PRLH, PRND, PROK1, PROK2, PSPN, PTH, PTH2, PTHLH, PTN, PTPN11, PTPN6, PYY, QRFP, RAET1E, RAET1G, RAET1L, RARRES2, RBP3, RELN, RETN, RGMA, RLN1, RLN2, RLN3, RPH3A, RSPO1, RSPO2, RSPO3, RSPO4, S100A1, S100A10, S100A12, S100A4
11. S100A8, S100A9, S100B, SAA1, SCGB1A1, SCGB3A1, SCGB3A2, SCT, SEMA3A, SEMA3B, SEMA3C, SEMA3D, SEMA3E, SEMA3F, SEMA3G, SEMA4B, SEMA5A, SEMA6D, SEMA7A, SFRP2, SFTPA1, SFTPD, SHANK2, SHH, SLIT1, SLIT2, SLIT3, SLURP1, SOST, SOSTDC1, SPON2, SPP1, SPTAN1, SPTBN2, SPX, SST, TAC1, TAC3, TAC4, TF, TFF1, TFF2, TG, TGFA, TGFB1, TGFB2, TGFB3, TGS1, THBS1, THBS2
12. THPO, TLN1, TNC, TNF, TNFSF10, TNFSF11, TNFSF12, TNFSF13, TNFSF13B, TNFSF14, TNFSF15, TNFSF18, TNFSF4, TNFSF8, TNFSF9, TRH, TSHB, TSLP, UCN, UCN2, UCN3, ULBP1, ULBP2, ULBP3, UTS2, UTS2B, VCAM1, VCAN, VCL, VEGFA, VEGFB, VEGFC, VEGFD, VIP, VTN, VWF, WIF1, WNT1, WNT11, WNT16, WNT2, WNT2B, WNT3, WNT3A, WNT4, WNT5A, WNT5B, WNT6, WNT7A, WNT7B
13. WNT8A, WNT8B, WNT9B, XCL1, XCL2, ZP3